# SSX2
Organism: Homo sapiens
Identifier: Q16385
Protein name: Protein SSX2

Regulation collected from pathway and interaction resources:
1. Signalling regulators without a cited paper, each activates SSX2: BMP2K, STK17A [Wang]
2. Binding partners, no direction known: RAB3IP [HINT, HPRD, IntAct, Lit-BM-17, SPIKE; PMID 12007189, 25416956, 16189514]; SSX2IP [HINT, HPRD, IntAct, Lit-BM-17, SPIKE; PMID 12007189, 25416956, 16189514]

Intercellular roles and location: intracellular